Candidate Homo sapiens genes, from OCR of the figure and alias matching: STAT3, GAA, JAK2, HIF1A, MYC
Candidate Mus musculus genes, from OCR of the figure and alias matching: Stat3, Gaa, Jak2, Ps, Hif1a, Myc

Caption: Canonical and non-canonical pathway effects of STAT3 on energy metabolism.Canonical STAT3 signaling is activated by its tyrosine phosphorylation, which enables STAT3 to regulate transcription of its target genes. In addition to regulating genes controlling proliferation, survival and self-renewal, STAT3 both directly and indirectly regulates the expression of genes important for energy metabolism. Consequently, canonical STAT3 transcriptional activation favors glycolysis over oxidative phosphorylation as the cellular mechanism of ATP production. Non-canonical STAT3 function occurs via STAT3 phosphorylation at Ser727. Serine phosphorylated STAT3 can regulate the transcription of target genes. In addition, pS-STAT3 can be transported into the inner mitochondrial membrane where it enhances the activity of ETC complexes, stimulating OXPHOS and increased ATP production.ATP, adenosine triphosphate; CDK1, cyclin-dependent kinase 1; ETC, electron transport chain; GLUT1, glucose transporter 1; GRIM-19, gene associated with retinoid-IFN-induced mortality; HIF1α, hypoxia inducible factor 1α; LDHA, lactate dehydrogenase; OXPHOS, oxidative phosphorylation; PKC δ, protein kinase C δ; STAT3, signal transducer and activator of transcription 3; TBK1, TANK-binding kinase 1.
Paper: STAT3 as a mediator of oncogenic cellular metabolism: Pathogenic and therapeutic implications. Isidora Tošić, et al. Neoplasia. 2021 Dec;23(12):1167-1178. PMC8569436, F1
Pathway figure: STAT3 as a mediator of oncogenic cellular metabolism: Pathogenic and therapeutic implications
